ABA-mediated signaling pathway in normal and stress conditions
Arabidopsis Lectin EULS3 Is Involved in ABA Signaling in Roots. Malgorzata Dubiel, et al. Front Plant Sci. 2020;11:437. PMC7181964, F6

ABA-mediated signaling pathway in normal and stress conditions. At low ABA concentrations in normal conditions the SnRK2 protein kinase activity is inactivated by PP2C phosphatases. Under stress conditions ABA binds to PYR/PYL/RCARs, which binds and inhibits the P2C phosphatases, releasing the SnRK2 kinases, which then phosphorylate downstream targets and trigger ABA-induced physiological responses. ArathEULS3 (EULS3) is known to interact with PYL9 and CPK3. TF, transcription factor; P, phosphorylation. Figure adapted and re-drawn from ().
